large subunit ribosomal protein L40
KEGG ortholog K17421
Symbol: MRPL40

## Pathways
* Ribosome (map03010)

## Genes in model organisms
* Homo sapiens (human): MRPL40
* Mus musculus (house mouse): Mrpl40
* Drosophila melanogaster (fruit fly): mRpL40
* Caenorhabditis elegans (nematode): mrpl-40
* Saccharomyces cerevisiae (budding yeast): MRPL28
* Rattus norvegicus (rat): Mrpl40
* Schizosaccharomyces pombe (fission yeast): mrpl28
